Operon: insC4D4CD4-ygeON
Species: Escherichia coli K-12 MG1655
Database: RegulonDB 14.5
Location: 2995314-2997600, reverse strand
Promoter sequences: the transcription start is the capital letter

Genes in order:
1. insC4 (b2861): IS2 insertion element repressor InsA
2. insCD4 (None): IS2 element transposase InsAB'
3. insD4 (b2860): IS2 insertion element protein InsB
4. ygeO (b2859): putative uncharacterized protein YgeO
5. ygeN (b2858): putative type III secretion system protein YgeN

Transcription units:
- insC4, insD4, insCD4, ygeO, ygeN. Weak evidence.
